A compound

[Properties]
  Formula: C20H23NO7
  Exact mass: 389.1475
  Mol weight: 389.40

This compound is Senaetnine.
KEGG compound C10386

[Cross-references]
  CAS: 64191-69-1
  PubChem: 12572
  ChEBI: 9105
  KNApSAcK: C00002114
  NIKKAJI: J20.502H
